A KEGG ortholog group

[Pathways]
* Lysosome (map04142)

[Functional classification]
* KEGG Orthology (KO) > Brite Hierarchies > Protein families: signaling and cellular processes > Transporters
* Transporters > Solute carrier family (SLC) > SLC15: Proton oligopeptide cotransporter

The ortholog described above: solute carrier family 15 (peptide/histidine transporter), member 3/4
KEGG ortholog K14638
Symbol: SLC15A3_4, PHT, NPF8

[Genes in model organisms]
* Homo sapiens (human): SLC15A4, SLC15A3
* Mus musculus (house mouse): Slc15a4, Slc15a3
* Arabidopsis thaliana (thale cress): PTR6, PTR4, PTR2, PTR1, PTR5
* Rattus norvegicus (rat): Slc15a3, Slc15a4
* Danio rerio (zebrafish): slc15a4
* Oryza sativa japonica (Japanese rice): 107277983, 136351048, 4325014, 4325456, 4330421, 4332182, 4332183, 4336852, 4336854, 4342006, 4342007, 4343841, 4347964, 4347965, 4347968, 4347971, 4348473, 4349516, 9267831, 9268091, 9272029, 9272592

[Cross-references]
* GO: 0015333 0042937 0071916
* TC: 2.A.17.3

[References]
* Daniel H and Kottra G. The proton oligopeptide cotransporter family SLC15 in physiology and pharmacology. Pflugers Arch 447:610-8 (2004) doi:10.1007/s00424-003-1101-4
* Komarova NY et al. AtPTR1 and AtPTR5 transport dipeptides in planta. Plant Physiol 148:856-69 (2008) doi:10.1104/pp.108.123844
